Reaction catalysed:
- a beta-D-galactosyl-(1->3)-N-acetyl-beta-D-glucosaminyl derivative + GDP-beta-L-fucose = a beta-D-galactosyl-(1->3)-[alpha-L-fucosyl-(1->4)]-N-acetyl-beta-D-glucosaminyl derivative + GDP + H(+)
Rhea reactions: a beta-D-galactosyl-(1->3)-N-acetyl-beta-D-glucosaminyl derivative + GDP-beta-L-fucose = a beta-D-galactosyl-(1->3)-[alpha-L-fucosyl-(1->4)]-N-acetyl-beta-D-glucosaminyl derivative + GDP + H(+) (RHEA:23628)
Cofactors recorded on its proteins: Ca(2+) (1)
Pathways recorded on its proteins:
- Protein modification; protein glycosylation (11)

Swiss-Prot proteins (11 in 7 organisms):
- Bos taurus (Bovine): FUT3 (Q11126)
- Caenorhabditis elegans: fut-3 (G5EFP5), fut-5 (G5EE06)
- Gorilla gorilla gorilla (Western lowland gorilla): FUT5 (Q8HYJ7)
- Homo sapiens (Human): FUT3 (P21217), FUT5 (Q11128)
- Hylobates lar (Lar gibbon) (White-handed gibbon): FUT5 (Q8HYJ3)
- Pan troglodytes (Chimpanzee): FUT3 (O19058), FUT5 (P56433)
- Pongo pygmaeus (Bornean orangutan): FUT3 (Q8HYJ5), FUT5 (Q8HYJ4)

This is EC 2.4.1.65, 3-galactosyl-N-acetylglucosaminide 4-alpha-L-fucosyltransferase.
Other names: (Le(a))-dependent (alpha-3/4)-fucosyltransferase; alpha(1,3/1,4) fucosyltransferase III; alpha-(1->4)-L-fucosyltransferase; alpha-4-L-fucosyltransferase; beta-acetylglucosaminylsaccharide fucosyltransferase; blood group Lewis alpha-4-fucosyltransferase; blood-group substance Le(a)-dependent fucosyltransferase; FucT-II; galactoside 3(4)-L-fucosyltransferase; guanosine diphosphofucose-beta-acetylglucosaminylsaccharide 4-alpha-L-fucosyltransferase; guanosine diphosphofucose-glycoprotein 4-alpha-fucosyltransferase; guanosine diphosphofucose-glycoprotein 4-alpha-L-fucosyltransferase; Lewis(Le) blood group gene-dependent alpha-(1->3/4)-L-fucosyltransferase; Lewis alpha-(1->3/4)-fucosyltransferase; Lewis blood group alpha-(1->3/4)-fucosyltransferase; Lewis FT
Class: Transferases (EC 2.-.-.-) > Glycosyltransferases (EC 2.4.-.-) > Hexosyltransferases (EC 2.4.1.-)
Comments:
- Product of the Lewis blood group gene.
- Normally acts on a glycoconjugate where R (see CA line) is a glycoprotein or glycolipid.
- Although it is a 4-fucosyltransferase, it has a persistent 3-fucosyltransferase activity toward the glucose residue in free lactose.
- Fucosylates on O-4 of an N-acetylglucosamine that carries a galactosyl group on O-3, unlike EC 2.4.1.152 which fucosylates on O-3 of an N-acetylglucosamine that carries a galactosyl group on O-4.
- Enzymes catalyzing the 4-alpha-fucosylation of the GlcNAc in beta-D-Gal-(1->3)-beta-GlcNAc sequences (with some activity also as 3-alpha-fucosyltransferases) are present in plants, where the function in vivo is the modification of N-glycans.
- In addition, the fucTa gene of Helicobacter strain UA948 encodes a fucosyltransferase with both 3-alpha- and 4-alpha-fucosyltransferase activities.
